MNXR187170: reaction in the MetaNetX namespace

Reaction: H(+) + NADPH + CPD-19853 = NADP(+) + 2-Alkyl-3-hydroxy-fatty-acids
Mass and charge balanced.
Compounds:
- H(+) (MNXM1; mnx:PROTON), H, charge 1, SMILES [H+]
- NADPH (MNXM738702; chebi:57783), C21H26N7O17P3, charge -4, SMILES NC(=O)C1=CN([C@@H]2O[C@H](COP(=O)([O-])OP(=O)([O-])OC[C@H]3O[C@@H](N4C=NC5=C4N=CN=C5N)[C@H](OP(=O)([O-])[O-])[C@@H]3O)[C@@H](O)[C@H]2O)C=CC1
- CPD-19853 (MNXM744324; seedM:cpd36939), C3HO3*2, charge -1, SMILES [*]C(=O)[C@@H]([*])C(=O)[O-]
- NADP(+) (MNXM5; chebi:58349), C21H25N7O17P3, charge -3, SMILES NC(=O)C1=CC=C[N+]([C@@H]2O[C@H](COP(=O)([O-])OP(=O)([O-])OC[C@H]3O[C@@H](N4C=NC5=C4N=CN=C5N)[C@H](OP(=O)([O-])[O-])[C@@H]3O)[C@@H](O)[C@H]2O)=C1
- 2-Alkyl-3-hydroxy-fatty-acids (MNXM744273; seedM:cpd36650), C3H3O3*2, charge -1, SMILES [*][C@H](O)[C@@H]([*])C(=O)[O-]

The same reaction in each source database:
- ModelSEED rxn46944: NADP + 2-Alkyl-3-hydroxy-fatty-acids = NADPH + H+ + CPD-19853
